Automatic matches of the figure's words to Homo sapiens gene names (unchecked): NEGR1, MEDAG, ERBB4, SMAD1, SMAD5, SMAD4, LOX, FGF2, PPARG, LIF, SFRP1, FBN1, PRKG2, SEMA6D, EMILIN2, IGF1, ACP5, LUM, SIRT2, SIRT1, GATA2, GATA3, ADD1, CEBPB, CSF1, CSF1R, BICC1, LYPLAL1, CEBPA, MRC1, CD68

Caption: Potential regulation of adipogenesis in lipedema. The signaling pathway of adipogenesis displays the difference of mesenchymal stem cells to mature adipocytes via known signaling cascades. Known regulating factors of adipogenesis are marked in black. Factors that might be involved in the development of lipedema based on our data analysis were shown in red and their activating or inhibiting effects were labeled accordingly
Paper: Transcriptomics of Subcutaneous Tissue of Lipedema Identified Differentially Expressed Genes Involved in Adipogenesis, Inflammation, and Pain. Maria Karolin Streubel, et al. Plast Reconstr Surg Glob Open. 2024 Nov;12(11). PMC11548906, F2
Pathway figure: Regulation of adipogenesis in lipedema
